CARLo-5 (colon cancer associated transcript 1)
Homo sapiens, OmniPath curated lncRNA targets

Targets, direction not stated (1):
- MAPK1 (mitogen-activated protein kinase 1): ncRDeathDB; PMID 25674211
